MNXR164946: reaction in the MetaNetX namespace

Reaction: a [histone H3]-L-lysine-36 (MNXM1089742) + S-adenosyl-L-methionine (MNXM1363767) = a [histone H3] N6-methyl-L-lysine-36 (MNXM1089743) + S-adenosyl-L-homocysteine (MNXM1102167) + H(+) (MNXM1)
Mass and charge balanced.

The same reaction in each source database:
- MetaCyc RXN-20601: S-adenosyl-L-methionine + a [histone H3]-L-lysine-36 => S-adenosyl-L-homocysteine + a [histone H3] N6-methyl-L-lysine-36 + H+
